Type: protein
Organism: Homo sapiens

Curated causal relations that act on it:
- ZAP70 (Tyrosine-protein kinase ZAP-70) up-regulates [this protein] by phosphorylation at Tyr344 (PPEQETFyEQPPLVQ), Tyr334 (QAEEEAVyEEPPEQE).
  Evidence (PMID 14557276; Homo sapiens, T-lymphocyte): We found an interaction between the tyrosine kinase zap-70 and hip-55, which was induced by tcr stimulation. Zap-70 phosphorylated hip-55 at tyr-334 and tyr-344, which were shown to be the tyrosine phosphorylation sites of hip-55 in stimulated t cells.Our results demonstrate for the first time that hip-55 is an important adaptor protein for the jnk kinase cascade in tcr signaling.

Regulated entity: DBNL
Identifier: Q9UJU6
Protein name: Drebrin-like protein